Pathway: glycine biosynthesis
Organism: Serratia proteamaculans (strain 568)

Class: Amino-acid biosynthesis

Sub-pathway: glycine from L-serine
Step 1 of 1: Serine hydroxymethyltransferase, gene glyA (Spro_3638), UniProt A8GHZ4, EC 2.1.2.1
  (6R)-5,10-methylene-5,6,7,8-tetrahydrofolate + glycine + H2O = (6S)-5,6,7,8-tetrahydrofolate + L-serine [RHEA:15481]
  Cofactors: pyridoxal 5'-phosphate
  Location: Cytoplasm
  Function: Catalyzes the reversible interconversion of serine and glycine with tetrahydrofolate (THF) serving as the one-carbon carrier. This reaction serves as the major source of one-carbon groups required for the biosynthesis of purines, thymidylate, methionine, and other important biomolecules. Also exhibits THF-independent aldolase activity toward beta-hydroxyamino acids, producing glycine and aldehydes, via a retro-aldol mechanism.
  Evidence for the pathway: by sequence model
